Ortholog: anaphase-promoting complex subunit 7
KEGG ortholog K03354
Symbol: APC7, ANAPC7

## Pathways
Cell cycle (map04110)
Cell cycle - yeast (map04111)
Meiosis - yeast (map04113)
Oocyte meiosis (map04114)
Ubiquitin mediated proteolysis (map04120)
Progesterone-mediated oocyte maturation (map04914)
Human T-cell leukemia virus 1 infection (map05166)

## Diseases
Ferguson-Bonni neurodevelopmental syndrome (H02584)

## Functional classification
KEGG Orthology (KO) > Brite Hierarchies > Protein families: genetic information processing > Ubiquitin system
KEGG Orthology (KO) > Brite Hierarchies > Protein families: genetic information processing > Chromosome and associated proteins
Ubiquitin system > Ubiquitin ligases (E3) > Multi subunit type E3 > APC/C > Other subunits
Chromosome and associated proteins > Eukaryotic type > Sister chromatid separation proteins > APC/C complex

## Genes in model organisms
Homo sapiens (human): ANAPC7
Mus musculus (house mouse): Anapc7
Drosophila melanogaster (fruit fly): APC7
Arabidopsis thaliana (thale cress): APC7
Rattus norvegicus (rat): Anapc7
Danio rerio (zebrafish): anapc7
Oryza sativa japonica (Japanese rice): 4337822

## References
Yu H et al. Identification of a cullin homology region in a subunit of the anaphase-promoting complex. Science 279:1219-22 (1998) PMID:9469815
